Relations of Homo sapiens DUSP7 in HumanCyc, through Pathway Commons
The pairs below are inferred automatically from reactions and complexes. Any citations are for those, not for the pair itself.

DUSP7 catalyses a step that precedes the step catalysed by GALNT1 [PMID 7592619, 8690719]; GALNT10; GALNT11; GALNT12; GALNT13; GALNT14; GALNT15; GALNT16; GALNT17; GALNT18; GALNT2; GALNT3; GALNT4; GALNT5; GALNT6; GALNT7; GALNT8; GALNT9; GALNTL6; OGT [PMID 2137449]; SELENOO [PMID 30270044]; TPST1 [PMID 9501187]; TPST2.